Pathway figure: Proposed metabolic pathway in cancer initiation by estrogens
Paper: Unbalanced Estrogen Metabolism in Ovarian Cancer. Muhammad Zahid, et al. Int J Cancer. ;134(10):2414-2423. PMC3949171, F1
Text mining of the figure suggests these Mus musculus genes: Comt, Cyp1b1, oh, E2R
